valienol 7-phosphate (cpd34537) in ModelSEED biochemistry

formula C7H11O8P, charge -2, mass 254.133; SMILES O=P([O-])([O-])OCC1=C[C@H](O)[C@H](O)[C@@H](O)[C@@H]1O; InChIKey MRLBLQJGXWLBBK-VZFHVOOUSA-L

MetaCyc CPD-18794

Formed in:
- valienone-7-phosphate + Donor-H2 <=> Acceptor + valienol 7-phosphate (rxn47868)
Consumed in:
- valienol 7-phosphate <=> (1S,4R,5S,6R)-4,5,6-trihydroxy-3-(hydroxymethyl)cyclohex-2-en-1-yl phosphate (rxn44646)